Regulator: IRS2
Type: protein
Organism: Homo sapiens
Identifier: Q9Y4H2
Protein name: Insulin receptor substrate 2

Targets:
IRS2 up-regulates the activity of PI3K (complex) by binding. PMID 24811175
IRS2 up-regulates the activity of PIK3CA by binding. PMID 22810696
IRS2 up-regulates PIK3CG by binding. PMID 12850284